Reaction: Cytosine + Deoxyguanosine <-> Guanine + 2'-Deoxycytidine (SABIO-RK)
MetaNetX Reaction: MNXR131622

Lactobacillus helveticus: nucleoside deoxyribosyltransferase (EC 2.4.2.6), ptd (Q8RLY5). Source: Deoxyribosyl transfer catalysis with trans-N-deoxyribosylase. Kinetic study of purine(pyrimidine) to pyrimidine(purine) trans-N-deoxyribosylase (PMID 1082813).
  - Deoxyguanosine + Cytosine => 2'-Deoxycytidine + Guanine; rate law Ping Pong Bi Bi; pH 6, 40 °C; concentration(Deoxyguanosine) 0 to 0.00017 M, concentration(Cytosine) 0 to 0.00017 M, Keq 0.094, Km(Deoxyguanosine) 0.00037 M, Vmax 0.0006333 mol s^-1 g^-1, Km(Cytosine) 7.7e-05 M, concentration(unknown compound) 0.00013 mg/ml